GAT3 regulon
Saccharomyces cerevisiae S288c, YEASTRACT+

Systematic name: YLR013W
Product: Gat3p
Targets: 628 genes: 149 with DNA binding evidence, 493 with expression evidence, 14 with both
Sign: positive means that the factor raises the gene's expression

Chip-on-chip (direct evidence; Workman 2006, PMID 16709784). Strain S288c. Genes bound (24):
HMRA2, CLB3, RPS11A, YRF1-1, YER189W, QCR10, BRL1, PUT2, YAE1, RFC2, MET14, RSO55, PUT7, YRF1-6, COS1, RPS30B, SER1, HSH49, GRX5, YPR202W, ERP2, YBL111C, MIX23, YER188C-A

Chip-on-chip (direct evidence; Lee 2002, PMID 12399584). Strain S288c. Condition: YPD medium; mid-log phase. Genes bound (132):
RPS9B, YCL068C, HMLALPHA2, YCL065W, BUD5, MATALPHA2, MATALPHA1, YCR041W, HMRA2, HMRA1, PAU3, RDS1, HO, WHI4, RPL41B, IWR1, YDL114W, RPS16B, RPL13A, RXT3, UTP6, YDR541C, PAU10, YDR543C, YDR544C,
YRF1-1, YEL075C, YEL074W, RPL12A, ALD5, SLX8, YFL065C, YFL064C, YFL063W, COS4, RPL2A, PAU11, YGL177W, SCY1, RPL24A, RPL24B, COS6, YRF1-3, YHL049C, COS8, PAU13, RPS27B, MSR1, RPL42B, RPS4B,
YIL177C, YIL175W, YIL174W, MLP2, RPL16A, TAO3, FAF1, RPL2B, YIR040C, PAU15, YIR043C, YJL225C, RPS22A, RPL39, ATG27, RPS21B, YAE1, RFC2, YJR071W, COS5, YKL225W, PAU16, SFT1, MET14, GEX2,
YLL067C, YLL066C, YLL065W, PAU18, FRE8, ENT2, VMA6, YLR460C, PAU4, YLR462W, YLR463C, YLR464W, YRF1-4, YRF1-5, YML133C, COS3, RPL6A, TEM1, RPS18B, YML6, RPL13B, YMR324C, PAU19, YRF1-6, YNL338W,
YNL337W, COS1, RPS7B, RPL16B, ZNG1, COS10, PAU6, YOL166C, AAD15, YOL162W, YGK3, RPS15, YOR292C, YRF1-7, RPS6A, RPL11A, NAT3, ARR3, YPR202W, YPR203W, YBL113C, YBL112C, YBL111C, YBL109W, YBL108W,
MIX23, GAL10, YJL043W, YCL074W, YCL075W, YEL076C, YEL076C-A

Chip-on-chip (direct evidence; Harbison 2004, PMID 15343339). Strain S288c. Condition: YPD medium; mid-log phase. Genes bound (57):
HMLALPHA2, HMLALPHA1, YCL065W, MATALPHA2, MATALPHA1, YCR041W, IWR1, YDL114W, RPS16B, RPL13A, UTP6, RPS18A, YDR543C, YDR544C, YRF1-1, YEL075C, YEL074W, YFL065C, YFL064C, YFL063W, COS4, YRF1-3, YHL049C, COS8, MSR1,
YIL177C, YIL175W, YIL174W, RPL2B, YJL225C, RPS22A, RPL39, COS5, MET14, YLR462W, YLR463C, YLR464W, YLR465C, YRF1-4, YRF1-5, YML133C, COS3, YRF1-6, YNL338W, YNL337W, COS1, YOL166C, YRF1-7, YPR202W, YPR203W,
YBL113C, YBL112C, YBL111C, YBL109W, YCL074W, YEL076C, YEL076C-A

Microarray analysis - wt vs TF mutant (indirect evidence; Reimand 2010, PMID 20385592). Strain S288c. Condition: YPD medium; mid-log phase. Genes negatively regulated (1):
TVS1

Microarray analysis - wt vs TF overexpression (indirect evidence; Chua 2006, PMID 16880382). Condition: Cells grown in selective medium supplemented with 2% raffinose before induction with 2% galactose for 3 h. Genes positively regulated (132):
PAU8, TKL2, VMA2, TBS1, FRM2, HSP30, YCR102C, PAU3, THI13, YDL241W, RPL35A, RDI1, NDE2, CPP3, TGL2, CPR1, CWC15, HSP42, HIM1, ARO10, DIT2, DIT1, HSP31, PAU10, SDD1,
MMS21, MIG3, GPP2, SHC1, SSA4, COX15, PAU5, HSP12, HXT10, PAU11, CWC23, GID10, CTT1, NNF2, BTN2, RTS3, TRX2, SOL4, IMA1, PAU13, RTC3, HXT1, HXT5, ARO9, PAU14,
POR2, XBP1, SGA1, RNR3, GPP1, NRE1, GTT1, PAU15, PAU1, YJL163C, YJR096W, PAU16, FAT3, PCK1, BAS1, PAU18, RNP1, ATG10, PAU17, YLR012C, GAT3, PDC1, OSW2, MSC3, ACO1,
GAS2, STE11, PAU4, ERO1, YML108W, CAT2, YET2, ADH3, YMR085W, HSC82, GYL1, SCJ1, GAD1, HOR7, MLO1, YMR262W, ADH2, SNO4, PAU19, THI12, NAR1, YNL134C, YNR071C, PAU6, IZH4,
PHM7, DDR2, YOL014W, HSP10, RSB1, ETT1, THI72, PEX27, HIS3, YOR283W, PDR10, NUD1, FDH1, HSP33, HSP32, SRP68, HSP82, USV1, MF(ALPHA)1, OYE3, RRD2, UME1, CTF19, YPR015C, TOM5,
ARR2, GDH3, CYC3, PAU7, SSA3, TIP1, HSP26

Microarray analysis - wt vs TF overexpression (indirect evidence; Chua 2006, PMID 16880382). Condition: Cells grown in selective medium supplemented with 2% raffinose before induction with 2% galactose for 3 h. Genes negatively regulated (198):
YBR090C, CMD1, YBR137W, TOS1, ARL1, LDH1, ARC40, HXT15, LRG1, HO, DLD1, PTC1, MRH1, TPS2, RLI1, TMS1, GCD6, PRO1, TIM11, GPI8, HXT7, TRR1, HEH2, SAM2, HXT13,
TCA17, UTR2, RIP1, GCN4, MET6, YER134C, FTR1, CCA1, TUB2, AGX1, STE2, MIC19, HXK2, RTG2, CHC1, COX4, AFT1, RPB9, OLE1, TYW3, AGA2, SCW11, CWH41, PMA1, NMA2,
MSB2, ERV1, TIM21, MUP1, RRP46, CYS4, TIF4631, PEX35, XKS1, YHB1, SLH1, SCW4, RPS20, FSH1, COX6, STE12, MSR1, TPM2, KGD1, SIM1, QDR2, SEC24, LYS12, SEC28, BAR1,
ELO1, ATG27, KRE9, INO1, APS3, CYC1, OSM1, HIT1, ATP2, JEN1, COY1, PIR1, HAP4, PTM1, YKL033W-A, DYN1, MMP1, COF1, SDH2, RLP24, PSR2, SDO1, IZH3, MLH2, COX12,
NFG1, MEF1, RFU1, RPL10, GAL2, SMC4, CFT2, PCD1, ACS2, ASP3-4, SAM1, MMR1, YLR257W, NEJ1, YCS4, ATP14, CDC25, MRPL15, CDC3, TMA10, NMA1, CHS5, KAP95, RPS22B, CST9,
BDF1, SFP1, CDC73, DCK1, SST2, ERG13, NDI1, AIM33, CFF1, NSE5, OST6, ARP9, SEC14, ISF1, ILV2, RPS16A, SPT21, CLN1, MGL2, IST1, ZWF1, RPS3, TDA7, PSD1, YGP1,
AAH1, FAR11, SPC98, ESBP6, TOM70, TPM1, MLF3, SUN4, OCA2, POR1, COX5A, LST8, YNR048W, YNR061C, RPL18A, SDD3, NBA1, APM4, SIL1, TAT2, STI1, CKB2, CYT1, MRPL23, GET4,
SWT1, MED4, ODC2, WTM1, YOR268C, SPS4, SFG1, ODC1, TBF1, PMA2, TIF6, ATP20, SDD4, YME1, ROX1, IMD1, COR1, ECM13, CDS1, ATP3, RPS11B, YRO2, TOK1

Microarray analysis - WT vs TF Deletion (indirect evidence; Reimand 2010, PMID 20385592). Strain BY4741; S288C; R1158. Condition: Standard YPD conditions Dataset ewxtracted from The Longhorn Array Database (LAD). Transcription factor gene deletion. Genes negatively regulated (55):
PHO5, ATG42, MBA1, YCL042W, GLK1, YET3, YDL023C, PST1, GRX2, TIM9, RGI1, IGD1, PRP18, YGR151C, RIE1, PTC7, RGD3, AIM19, NRE1, BCK1, CYC1, HOT13, GPX1, PER33, FYV7,
TFS1, GSY2, ATG33, STP3, NDI1, TSL1, YAP1, MSS1, RCH1, ARG80, YPK2, PGM2, BXI1, IES2, YGP1, NCE103, CIT1, ARE2, RRT8, LDS2, ALD4, HFI1, YPL216W, PGC1, YDC1,
LGE1, CIT3, YOP1, SCS22, ECM8

Microarray analysis - WT vs TF Deletion (indirect evidence; Reimand 2010, PMID 20385592). Strain BY4741; S288C; R1158. Condition: Standard YPD conditions Dataset ewxtracted from The Longhorn Array Database (LAD). Transcription factor gene deletion. Genes positively regulated (113):
GRS1, MAK5, EXO5, YBR242W, YPT10, KRR1, YCR050C, TRM8, NRP1, SYO1, NAT1, NOP1, TRM1, SVF1, RAD23, GCD11, SMB1, ARB1, TPA1, MOB2, ROK1, TAF6, NSA1, DBP3, RRP46,
YGR117C, ENP2, YGR160W, RBG2, ZPR1, SDA1, YRF1-3, YHS7, YCK1, CRP1, DBP8, IMA3, YVH1, SET2, TRP3, DBR1, OAC1, ANR2, YKL030W, MRT4, RPC37, RPF2, DRS1, NOC3, DIP2,
CBF5, TOS4, PWP1, UTP13, ADE13, UTP21, BER1, MAG2, UTP14, CDC5, ERB1, UTP15, RRB1, TIF34, DML1, RNA1, RNT1, FAA4, NGL2, HAS1, YMR290W-A, YMR321C, PDR17, FOL1, RPA49,
CSL4, IPI3, NOP13, YNL174W, NAF1, YNL120C, DBP2, GCD10, RPC34, SEC12, DBP6, WRS1, BRX1, UTP23, WHI2, ETT1, UFE1, RKI1, WTM2, YTM1, YOR309C, NOP58, FRT1, PRT1, ATF1,
SAM4, YPL245W, TFB2, NOG1, ELP3, TIM50, TRM44, SWI1, SEC8, ADE1, NCL1, HMT1, MTR4
